Pathway: L-lysine biosynthesis via DAP pathway
Organism: Shigella boydii serotype 18 (strain CDC 3083-94 / BS512)

Class: Amino-acid biosynthesis

Sub-pathway: (S)-tetrahydrodipicolinate from L-aspartate
Step 3 of 4: 4-hydroxy-tetrahydrodipicolinate synthase, gene dapA (SbBS512_E2850), UniProt B2TXQ4, EC 4.3.3.7
  L-aspartate 4-semialdehyde + pyruvate = (2S,4S)-4-hydroxy-2,3,4,5-tetrahydrodipicolinate + H2O + H(+) [RHEA:34171]
  Location: Cytoplasm
  Function: Catalyzes the condensation of (S)-aspartate-beta-semialdehyde [(S)-ASA] and pyruvate to 4-hydroxy-tetrahydrodipicolinate (HTPA).
  Evidence for the pathway: by sequence model
Step 4 of 4: 4-hydroxy-tetrahydrodipicolinate reductase, gene dapB (SbBS512_E0035), UniProt B2U250, EC 1.17.1.8
  (S)-2,3,4,5-tetrahydrodipicolinate + NAD(+) + H2O = (2S,4S)-4-hydroxy-2,3,4,5-tetrahydrodipicolinate + NADH + H(+) [RHEA:35323]
  (S)-2,3,4,5-tetrahydrodipicolinate + NADP(+) + H2O = (2S,4S)-4-hydroxy-2,3,4,5-tetrahydrodipicolinate + NADPH + H(+) [RHEA:35331]
  Location: Cytoplasm
  Function: Catalyzes the conversion of 4-hydroxy-tetrahydrodipicolinate (HTPA) to tetrahydrodipicolinate.
  Evidence for the pathway: by sequence model

Sub-pathway: LL-2,6-diaminopimelate from (S)-tetrahydrodipicolinate (succinylase route)
Step 1 of 3: 2,3,4,5-tetrahydropyridine-2,6-dicarboxylate N-succinyltransferase, gene dapD (SbBS512_E0158), UniProt B2U308, EC 2.3.1.117
  (S)-2,3,4,5-tetrahydrodipicolinate + succinyl-CoA + H2O = (S)-2-succinylamino-6-oxoheptanedioate + CoA [RHEA:17325]
  Location: Cytoplasm
  Evidence for the pathway: by sequence model
Step 3 of 3: Succinyl-diaminopimelate desuccinylase, gene dapE (SbBS512_E2843), UniProt B2TXP7, EC 3.5.1.18
  N-succinyl-(2S,6S)-2,6-diaminopimelate + H2O = (2S,6S)-2,6-diaminopimelate + succinate [RHEA:22608]
  Cofactors: Zn(2+), Co(2+)
  Function: Catalyzes the hydrolysis of N-succinyl-L,L-diaminopimelic acid (SDAP), forming succinate and LL-2,6-diaminopimelate (DAP), an intermediate involved in the bacterial biosynthesis of lysine and meso-diaminopimelic acid, an essential component of bacterial cell walls.
  Evidence for the pathway: by sequence model

Sub-pathway: DL-2,6-diaminopimelate from LL-2,6-diaminopimelate
Step 1 of 1: Diaminopimelate epimerase, gene dapF (SbBS512_E4269), UniProt B2TUW5, EC 5.1.1.7
  (2S,6S)-2,6-diaminopimelate = meso-2,6-diaminopimelate [RHEA:15393]
  Location: Cytoplasm
  Function: Catalyzes the stereoinversion of LL-2,6-diaminopimelate (L,L-DAP) to meso-diaminopimelate (meso-DAP), a precursor of L-lysine and an essential component of the bacterial peptidoglycan.
  Evidence for the pathway: by sequence model
